mprA regulon
Escherichia coli str. K-12 substr. MG1655, Abasy Atlas

Regulator gene: b2684, DNA-binding transcriptional regulator MprA

Repressed targets (6):
- mprA (b2684), MprA: strong evidence
- nmpC (b0553), outer membrane porin protein; locus of qsr prophage: strong evidence
- acrB (b0462), AcrAB-TolC multidrug efflux system - permease subunit: strong evidence
- acrA (b0463), AcrAB-TolC multidrug efflux system - membrane fusion protein: strong evidence
- emrA (b2685), EmrAB-TolC multidrug efflux transport system - membrane fusion protein: strong evidence
- emrB (b2686), EmrAB-TolC multidrug efflux transport system - membrane subunit: strong evidence
